Drug: Rifamexil (USAN/INN)
KEGG drug D02552

Properties:
Formula: C42H55N3O11S
Exact mass: 809.3557
Mol weight: 809.97

Efficacy:
Antibacterial

Class:
Antibacterial
DG01966  Antitubercular
DG01598  Rifamycin antibiotic

Classification:
Drug groups > Antibacterial > DG01966  Antitubercular > DG01598  Rifamycin antibiotic
Antimicrobials > Antibacterials > Nucleic acid synthesis inhibitor > Rifamycin

Comment:
Rifamycin derivative

Cross-references:
CAS: 113102-19-5
PubChem: 17396723
ChEBI: 177602
LigandBox: D02552
